Betaine biosynthesis via choline pathway in Staphylococcus aureus (strain Newman)

Class: Amine and polyamine biosynthesis

Sub-pathway: betaine aldehyde from choline (cytochrome c reductase route)
Step 1 of 1: Oxygen-dependent choline dehydrogenase, gene betA (NWMN_2509), UniProt A6QK99, EC 1.1.99.1, 1.2.1.8
  choline + A = betaine aldehyde + AH2 [RHEA:17433]
  betaine aldehyde + NAD(+) + H2O = glycine betaine + NADH + 2 H(+) [RHEA:15305]
  Cofactors: FAD
  Function: Involved in the biosynthesis of the osmoprotectant glycine betaine. Catalyzes the oxidation of choline to betaine aldehyde and betaine aldehyde to glycine betaine at the same rate.
  Evidence for the pathway: by sequence model
